# ADP-D-ribose pyrophosphorylase
EC 2.7.7.96
Class: Transferases > Transferring phosphorus-containing groups > Nucleotidyltransferases
Systematic name: ATP:D-ribose 5-phosphate adenylyltransferase
Also called: NUDIX5; NUDT5 (gene name); diphosphate---ADP-D-ribose adenylyltransferase; diphosphate adenylyltransferase (ambiguous)

Reaction:
- ATP + D-ribose 5-phosphate = diphosphate + ADP-D-ribose

Reactions in KEGG:
- ATP + D-Ribose 5-phosphate <=> Diphosphate + ADP-ribose (R11553)

Substrates:
- ATP; D-ribose 5-phosphate

Products:
- diphosphate; ADP-D-ribose

Comment:
- The human enzyme produces ATP in nuclei in situations of high energy demand, such as chromatin remodeling. The reaction is dependent on the presence of diphosphate. In its absence the enzyme catalyses the reaction of EC 3.6.1.13, ADP-ribose diphosphatase. cf. EC 2.7.7.35, ADP ribose phosphorylase.

Orthologs:
- ADP-ribose diphosphatase / 8-oxo-dGDP phosphatase / ADP-D-ribose pyrophosphorylase (NUDT5, K13987): human NUDT5

History:
- EC 2.7.7.96 created 2016

References:
- Wright RH et al. ADP-ribose-derived nuclear ATP synthesis by NUDIX5 is required for chromatin remodeling. Science 352:1221-5 (2016) PMID:27257257
